# CARM1
Type: protein
Organism: Homo sapiens
Identifier: Q86X55
Protein name: Histone-arginine methyltransferase CARM1

Curated causal relations that act on it:
1. KRAS (GTPase KRas) down-regulates the activity of CARM1 (indirect).
  Evidence (PMID 27840030; Homo sapiens, PANC-1 cell): Interestingly, overexpression of KRASG12V (an activating mutant) in BxPC-3 cells, a PDAC cell line carrying wild-type KRAS, led to a 40% decrease of CARM1 protein and consequent hypomethylation or activation of MDH1 These observations indicate that KRAS suppresses CARM1-mediated MDH1 methylation, contributing to Gln metabolism in pancreatic cancer.
2. MAPK12 (Mitogen-activated protein kinase 12) down-regulates the activity of CARM1 by phosphorylation at Ser595 (GPAISMAsPMSIPTN).
  Evidence (PMID 29681515; Mus musculus): Here, we identify a role for the mitogen-activated protein kinase (MAPK) p38g/MAPK12 as a critical regulator of satellite stem cell fate through phosphorylation of Carm1.
3. hsa-mir-223 (microRNA) represses the expression of CARM1 by post transcriptional regulation.
  Evidence (PMID 24332853; Homo sapiens): PRMT4 is downregulated by miR-223 during normal myeloid differentiation